Zfp36l3 (MGI:MGI:3525151)
Organism: Mus musculus
Type: Gene Ontology causal activity model

Annotated activities:
- Zfp36l3 has RNA binding [direct assay: PMID 18367448]
- Zfp36l3 has mRNA 3'-UTR AU-rich region binding [direct assay: PMID 15814898]
- Zfp36l3 acts causally upstream of or within nuclear-transcribed mRNA poly(A) tail shortening [direct assay: PMID 15814898]
- Zfp36l3 acts causally upstream of or within nuclear-transcribed mRNA catabolic process, deadenylation-dependent decay [direct assay: PMID 15814898]
Other statements:
- Zfp36l3 (located in cytoplasm) [direct assay: PMID 15814898]